Model for how cholesterol may regulate the Hedgehog signalling pathway
A new trick for an old lipid. Hayley Sharpe. eLife. 2016;5:e22492. PMC5123860, F1

Left: In the absence of Hedgehog protein, the transmembrane protein Patched (purple) inhibits the transmembrane receptor protein Smoothened (blue and grey) via an unknown mechanism. The findings of Luchetti et al. and Huang et al. suggest that Patched and Smoothened may communicate using the lipid molecule cholesterol (green), which is a core component of animal cell membranes (orange lines). Patched is similar to other proteins that transport small molecules across membranes, and might act to limit cholesterol access to Smoothened. In the absence of available cholesterol, Smoothened receptors on the cell surface are inactive. Right: Hedgehog protein binds to and inactivates Patched, potentially increasing cholesterol levels outside the cell. Cholesterol binds to a hydrophobic pocket in the Smoothened cysteine-rich domain (blue). Smoothened can now activate the Hedgehog signalling pathway, although many details of this process are not fully understood (see main article). In particular, it is not clear how cholesterol gains access to the Smoothened cysteine-rich domain. Cholesterol can be released from the membrane into the extracellular space by a process called desorption, but its insolubility makes this energetically unfavourable. Alternatively, a sterol-binding protein outside cells could deliver cholesterol to Smoothened.

Possible Homo sapiens genes, matched automatically to the figure's text: PTCH2, PTCH1, SHH, IHH, DHH
